# dihydroneopterin phosphate aldolase
KEGG ortholog K22102
EC: 4.1.2.59

[Reactions catalysed]
* Dihydroneopterin phosphate <=> 6-(Hydroxymethyl)-7,8-dihydropterin + Glycolaldehyde phosphate (R11718)

[Pathways]
* Folate biosynthesis (map00790)
* Metabolic pathways (map01100)

[Functional classification]
* Enzymes > 4. Lyases > 4.1  Carbon-carbon lyases > 4.1.2  Aldehyde-lyases > 4.1.2.59  dihydroneopterin phosphate aldolase

[Cross-references]
* COG: COG0720

[References]
* de Crecy-Lagard V et al. Comparative genomics guided discovery of two missing archaeal enzyme families involved in the biosynthesis of the pterin moiety of tetrahydromethanopterin and tetrahydrofolate. ACS Chem Biol 7:1807-16 (2012) doi:10.1021/cb300342u
